Relations of Homo sapiens NDUFAF4 in Comparative Toxicogenomics Database, through Pathway Commons
Pathway Commons computed the links between genes from records about chemicals. Many just mean that two genes share a chemical or a treatment in the cited papers.

NDUFAF4 has its expression controlled by PIK3CA [PMID 20453058].
NDUFAF4 has its state changed by AQP7 [PMID 11972053, 32406909]; AQP9 [PMID 11972053, 19341753, 32406909]; AS3MT [PMID 28537708, 32406909]; CTSL [PMID 23968587, 32406909]; GSTO1 [PMID 16930657, 32406909]; OGA; PNP [PMID 12928150, 19248796, 32406909]; SLCO1B1 [PMID 16479312, 32406909].
NDUFAF4 is affected by 17beta-estradiol [PMID 31614463]; 4,4'-sulfonyldiphenol [PMID 27685785]; 5-fluorouracil [PMID 34151400]; aflatoxin B1 [PMID 27153756]; all-trans-retinoic acid [PMID 33167477]; arsenite(3-) [PMID 23974009, 32406909]; bisphenol A [PMID 27685785, 34947998]; cadmium atom [PMID 35301059]; cyclosporin A [PMID 20106945]; cylindrospermopsin [PMID 24921660]; dioxygen [PMID 26516004]; doxorubicin [PMID 29803840]; enzyme inhibitor [PMID 23301498]; formaldehyde [PMID 23649840]; methyl methanesulfonate [PMID 23649840]; methylmercury chloride [PMID 28001369]; methylparaben [PMID 31745603]; paracetamol [PMID 25704631]; perfluorononanoic acid [PMID 32588087]; perfluorooctanoic acid [PMID 26879310]; silicon dioxide [PMID 25895662]; thimerosal [PMID 27188386]; trichostatin A [PMID 28542535]; valproic acid [PMID 17963808, 23179753, 25979313, 29154799]; vorinostat [PMID 27188386].
NDUFAF4 is in a complex with G3BP1.